Organism: Tolumonas auensis (strain DSM 9187 / NBRC 110442 / TA 4)

Sub-pathway: precorrin-2 from uroporphyrinogen III
Step 1 of 1: Siroheme synthase, gene cysG (Tola_2546), UniProt C4LAG5, EC 2.1.1.107, 1.3.1.76, 4.99.1.4
  uroporphyrinogen III + 2 S-adenosyl-L-methionine = precorrin-2 + 2 S-adenosyl-L-homocysteine + H(+) [RHEA:32459]
  precorrin-2 + NAD(+) = sirohydrochlorin + NADH + 2 H(+) [RHEA:15613]
  siroheme + 2 H(+) = sirohydrochlorin + Fe(2+) [RHEA:24360]
  Function: Multifunctional enzyme that catalyzes the SAM-dependent methylations of uroporphyrinogen III at position C-2 and C-7 to form precorrin-2 via precorrin-1. Then it catalyzes the NAD-dependent ring dehydrogenation of precorrin-2 to yield sirohydrochlorin. Finally, it catalyzes the ferrochelation of sirohydrochlorin to yield siroheme.
  Evidence for the pathway: by sequence model

Sub-pathway: sirohydrochlorin from precorrin-2
Step 1 of 1: Siroheme synthase, gene cysG (Tola_2546), UniProt C4LAG5, EC 2.1.1.107, 1.3.1.76, 4.99.1.4
  uroporphyrinogen III + 2 S-adenosyl-L-methionine = precorrin-2 + 2 S-adenosyl-L-homocysteine + H(+) [RHEA:32459]
  precorrin-2 + NAD(+) = sirohydrochlorin + NADH + 2 H(+) [RHEA:15613]
  siroheme + 2 H(+) = sirohydrochlorin + Fe(2+) [RHEA:24360]
  Function: Multifunctional enzyme that catalyzes the SAM-dependent methylations of uroporphyrinogen III at position C-2 and C-7 to form precorrin-2 via precorrin-1. Then it catalyzes the NAD-dependent ring dehydrogenation of precorrin-2 to yield sirohydrochlorin. Finally, it catalyzes the ferrochelation of sirohydrochlorin to yield siroheme.
  Evidence for the pathway: by sequence model

Sub-pathway: siroheme from sirohydrochlorin
Step 1 of 1: Siroheme synthase, gene cysG (Tola_2546), UniProt C4LAG5, EC 2.1.1.107, 1.3.1.76, 4.99.1.4
  uroporphyrinogen III + 2 S-adenosyl-L-methionine = precorrin-2 + 2 S-adenosyl-L-homocysteine + H(+) [RHEA:32459]
  precorrin-2 + NAD(+) = sirohydrochlorin + NADH + 2 H(+) [RHEA:15613]
  siroheme + 2 H(+) = sirohydrochlorin + Fe(2+) [RHEA:24360]
  Function: Multifunctional enzyme that catalyzes the SAM-dependent methylations of uroporphyrinogen III at position C-2 and C-7 to form precorrin-2 via precorrin-1. Then it catalyzes the NAD-dependent ring dehydrogenation of precorrin-2 to yield sirohydrochlorin. Finally, it catalyzes the ferrochelation of sirohydrochlorin to yield siroheme.
  Evidence for the pathway: by sequence model

Pathway: siroheme biosynthesis (porphyrin-containing compound metabolism) in Tolumonas auensis (strain DSM 9187 / NBRC 110442 / TA 4).
